Reaction: NADH + 2-methyl-3-oxobutanoyl-CoA + ADP = (2S,3S)-3-hydroxy-2-methylbutanoyl-CoA + NAD(+)
Not balanced or not checked.
Compounds:
- NADH (MNXM10; chebi:57945), C21H27N7O14P2, charge -2, SMILES NC(=O)C1=CN([C@@H]2O[C@H](COP(=O)([O-])OP(=O)([O-])OC[C@H]3O[C@@H](N4C=NC5=C4N=CN=C5N)[C@H](O)[C@@H]3O)[C@@H](O)[C@H]2O)C=CC1
- 2-methyl-3-oxobutanoyl-CoA (MNXM1104585; chebi:57335), C26H38N7O18P3S, charge -4, SMILES CC(=O)C(C)C(=O)SCCNC(=O)CCNC(=O)[C@H](O)C(C)(C)COP(=O)([O-])OP(=O)([O-])OC[C@H]1O[C@@H](N2C=NC3=C2N=CN=C3N)[C@H](O)[C@@H]1OP(=O)([O-])[O-]
- ADP (MNXM40333; chebi:456216), C10H12N5O10P2, charge -3, SMILES NC1=NC=NC2=C1N=CN2[C@@H]1O[C@H](COP(=O)([O-])OP(=O)([O-])[O-])[C@@H](O)[C@H]1O
- (2S,3S)-3-hydroxy-2-methylbutanoyl-CoA (MNXM1364015; chebi:57312), C26H40N7O18P3S, charge -4, SMILES C[C@H](O)[C@H](C)C(=O)SCCNC(=O)CCNC(=O)[C@H](O)C(C)(C)COP(=O)([O-])OP(=O)([O-])OC[C@H]1O[C@@H](N2C=NC3=C2N=CN=C3N)[C@H](O)[C@@H]1OP(=O)([O-])[O-]
- NAD(+) (MNXM8; chebi:57540), C21H26N7O14P2, charge -1, SMILES NC(=O)C1=CC=C[N+]([C@@H]2O[C@H](COP(=O)([O-])OP(=O)([O-])OC[C@H]3O[C@@H](N4C=NC5=C4N=CN=C5N)[C@H](O)[C@@H]3O)[C@@H](O)[C@H]2O)=C1

The same reaction in each source database:
- ModelSEED: NAD + 2-methyl-3-hydroxy-butyryl-CoA = NADH + ADP + 2-Methylacetoacetyl-CoA

Names: (2S,3S)-3-hydroxy-2-methylbutanoyl-CoA:NAD+ oxidoreductase; R04203_c; 3-hydroxyacyl-CoA dehydrogenase
EC numbers: 1.1.1.35 (3-hydroxyacyl-CoA dehydrogenase)
Source identifiers: ModelSEED rxn31677
MetaNetX MNXR179988
